Melicopicine
KEGG compound C10722

Properties
  Formula: C18H19NO5
  Exact mass: 329.1263
  Mol weight: 329.35

Reactions
  1,3-Dihydroxy-N-methylacridone <=> Melicopicine (R08470)

Pathways
  Biosynthesis of various alkaloids (map00996)
  Biosynthesis of alkaloids derived from shikimate pathway (map01063)
  Biosynthesis of secondary metabolites (map01110)

Classification
  Phytochemical compounds > Alkaloids > Alkaloids derived from tryptophan and anthranilic acid > Acridone alkaloids
  Secondary metabolites in pathway maps [br08011.html] > Biosynthetic pathways and modules of secondary metabolites

Cross-references
  CAS: 517-73-7
  PubChem: 12905
  KNApSAcK: C00002186
  NIKKAJI: J11.812E
